Schlafen 11 expression in human acute leukemia cells with gain-of-function mutations in the interferon-JAK signaling pathway
Schlafen 11 expression in human acute leukemia cells with gain-of-function mutations in the interferon-JAK signaling pathway. Yasuhisa Murai, et al. iScience. 2021 Oct 22;24(10):103173. PMC8517841, F6

Proposed model for the mechanism of SLFN11 induction in GOF mutant leukemic cells(A) In leukemic cells with GOF mutation in JAKs, JAKs are auto-phosphorylated without IFN stimulation. These cells promote phosphorylation of AKT while the activation of AKT may suppress the activity of ERK. Both of AKT and ERK induce SLFN11 expression via ETS family proteins.(B) In leukemic cells with wild-type JAKs, SLFN11, and classical IFN stimulated genes can be induced in response to exogenous IFNs by the classical IFN-JAK-STATs signaling pathway.

Candidate Homo sapiens genes, from OCR of the figure and alias matching: JAK1, TYK2, JAK2, SLFN11
